Cpsf6 (MGI:MGI:1913948)
Organism: Mus musculus
Type: Gene Ontology causal activity model

Other statements:
- Cpsf6 (part of ribonucleoprotein complex) [sequence orthology: PMID 18809582]